Organism: Mus musculus
Source: CORUM 5.0

Subunits:
- Cdk2
- E2f1
- Rbl1

Complex: E2F-p107 complex (S-phase-specific)